ZNF274 (Homo sapiens): relations recorded in Comparative Toxicogenomics Database

ZNF274 is affected by 2-methylcholine [PMID 21179406]; 2-palmitoylglycerol [PMID 37199045]; N(alpha)-methyl-L-tryptophan [PMID 31054353]; Selenium [PMID 19244175]; Vitamin E [PMID 19244175]; Zinc deficiency [PMID 18593933]; acrylamide [PMID 32763439]; aflatoxin B1 [PMID 30157460]; aristolochic acid A [PMID 33212167]; benzo[a]pyrene [PMID 27901495]; cisplatin [PMID 21858171, 27594783]; cobalt dichloride [PMID 19376846]; copper(II) oxide [PMID 22077320]; copper(II) sulfate [PMID 19549813]; cyclosporin A [PMID 20106945, 25562108]; deguelin [PMID 33512557]; ethyl methanesulfonate [PMID 23649840]; gemcitabine [PMID 17039268]; geraniol [PMID 27683099]; methyl methanesulfonate [PMID 23649840]; picoxystrobin [PMID 33512557]; piroxicam [PMID 21858171]; sunitinib [PMID 31533062]; testosterone [PMID 33359661]; valproic acid [PMID 25979313].